1-deoxy-D-xylulose 5-phosphate biosynthesis in Escherichia coli (strain K12 / DH10B)

Class: Metabolic intermediate biosynthesis

Sub-pathway: 1-deoxy-D-xylulose 5-phosphate from D-glyceraldehyde 3-phosphate and pyruvate
Step 1 of 1: 1-deoxy-D-xylulose-5-phosphate synthase, gene dxs (ECDH10B_0376), UniProt B1XF08, EC 2.2.1.7
  D-glyceraldehyde 3-phosphate + pyruvate + H(+) = 1-deoxy-D-xylulose 5-phosphate + CO2 [RHEA:12605]
  Cofactors: Mg(2+), thiamine diphosphate
  Function: Catalyzes the acyloin condensation reaction between C atoms 2 and 3 of pyruvate and glyceraldehyde 3-phosphate to yield 1-deoxy-D-xylulose-5-phosphate (DXP).
  Evidence for the pathway: by sequence model
